LRRC45
Organism: Homo sapiens
Identifier: Q96CN5
Protein name: Leucine-rich repeat-containing protein 45

Regulation collected from pathway and interaction resources:
- NEK2 (Serine/threonine-protein kinase Nek2) inhibits LRRC45 [PhosphoSite, REACH, RLIMS-P, SIGNOR, Sparser; PMID 24035387, 33280275]
- CCDC102B (Coiled-coil domain-containing protein 102B) activates LRRC45 [SIGNOR; PMID 30404835]
- Phosphorylation at Ser661 by NEK2 [PhosphoSite, REACH, RLIMS-P, SIGNOR, Sparser; PMID 24035387, 33280275]
- Binding partners, no direction known: CCDC89 [HuRI, IntAct; PMID 32296183]

Intercellular roles and location: intracellular